Caption: Ameliorative effects of rosemary and its main components on Alzheimer's disease by targeting Akt/CREB/BDNF signaling pathway (Images from https://smart.servier.com)
Paper: Rosemary (Rosmarinus officinalis L.) and nervous system disorders: New findings on its neuroprotective properties. Elnaz Vafadar Moradi, et al. Iran J Basic Med Sci. 2026;29(2). PMC13090973, F1
Pathway figure: Ameliorative effects of rosemary and its main components on Alzheimer's disease by targeting Akt/CREB/BDNF signaling pathway (Images from https://smart
